MNXR198643: (5S)-albaflavenol,NADPH:oxygen 5-oxidoreductase

Reaction: H(+) (MNXM1) + (5S)-albaflavenol (MNXM733102) + O2 (MNXM735438) + NADPH (MNXM738702) = NADP(+) (MNXM5) + albaflavenone (MNXM732082) + 2 H2O (WATER)
Mass and charge balanced.
Compounds:
- H(+) (MNXM1; mnx:PROTON), H, charge 1, SMILES [H+]
- (5S)-albaflavenol (MNXM733102; chebi:51480), C15H24O, charge 0, SMILES CC1=C2[C@@H](O)C[C@H](C)[C@]23CC[C@@H](C3)C1(C)C
- O2 (MNXM735438; chebi:15379), O2, charge 0, SMILES O=O
- NADPH (MNXM738702; chebi:57783), C21H26N7O17P3, charge -4, SMILES NC(=O)C1=CN([C@@H]2O[C@H](COP(=O)([O-])OP(=O)([O-])OC[C@H]3O[C@@H](N4C=NC5=C4N=CN=C5N)[C@H](OP(=O)([O-])[O-])[C@@H]3O)[C@@H](O)[C@H]2O)C=CC1
- NADP(+) (MNXM5; chebi:58349), C21H25N7O17P3, charge -3, SMILES NC(=O)C1=CC=C[N+]([C@@H]2O[C@H](COP(=O)([O-])OP(=O)([O-])OC[C@H]3O[C@@H](N4C=NC5=C4N=CN=C5N)[C@H](OP(=O)([O-])[O-])[C@@H]3O)[C@@H](O)[C@H]2O)=C1
- albaflavenone (MNXM732082; chebi:51460), C15H22O, charge 0, SMILES CC1=C2C(=O)C[C@H](C)[C@]23CC[C@@H](C3)C1(C)C
- H2O (WATER; mnx:WATER), H2O, charge 0, SMILES [H]O[H]
EC numbers: 1.14.13.106 (Transferred entry: 1.14.15.39)

The same reaction in each source database:
- ModelSEED rxn15822 ((5S)-albaflavenol,NADPH:oxygen 5-oxidoreductase; (+)-epi-isozizaene,NADPH:oxygen oxidoreductase (5-hydroxylating); CYP170A1; R08852; epi-isozizaene 5-monooxygenase): NADPH + O2 + H+ + (5S)-Albaflavenol = 2 H2O + NADP + Albaflavenone
